Relations of Homo sapiens CC2D1B in Comparative Toxicogenomics Database, through Pathway Commons
Gene-to-gene relations here were derived automatically, often by joining two papers through a shared chemical. They need not mean that one gene acts on the other.

CC2D1B has its expression controlled by NOG [PMID 27188386].
CC2D1B is affected by (-)-epigallocatechin 3-gallate [PMID 22079256]; CGP 52608 [PMID 28238834]; FR900359 [PMID 37730182]; N(alpha)-methyl-L-tryptophan [PMID 31054353]; aristolochic acid A [PMID 33212167]; benzo[a]pyrene [PMID 27901495]; benzo[e]pyrene [PMID 30157460]; cadmium atom [PMID 35301059]; dorsomorphin [PMID 27188386]; mercury dibromide [PMID 26272509, 27188386]; methapyrilene [PMID 30157460]; p-chloromercuribenzoic acid [PMID 26272509, 27188386]; phenylmercury acetate [PMID 26272509, 27188386]; potassium chromate [PMID 22079256]; quercetin [PMID 21632981]; sunitinib [PMID 31533062]; tetrahydropalmatine [PMID 20109541].
CC2D1B is in a complex with RORA.